A drug group

Class
- Antibacterial
- DG01813  Pleuromutilin
- Metabolizing enzyme substrate
- DG01633  CYP3A/CYP3A4 substrate
- DG02913  CYP3A4 substrate

Name of this drug group: Lefamulin
KEGG drug group DG03066

Members
- D11631  Lefamulin (USAN/INN)
- D11632  Lefamulin acetate (USAN)

Comment
- ATC code: J01XX12
